Reaction: NADH (MNXM10) + H(+) (MNXM1) + 3,22-dioxochol-4-en-24-oyl-CoA (MNXM9940) = NAD(+) (MNXM8) + 22-hydroxy-3-oxochol-4-en-24-oyl-CoA (MNXM9905)
Mass and charge balanced.
Compounds:
- NADH (MNXM10; chebi:57945), C21H27N7O14P2, charge -2, SMILES NC(=O)C1=CN([C@@H]2O[C@H](COP(=O)([O-])OP(=O)([O-])OC[C@H]3O[C@@H](N4C=NC5=C4N=CN=C5N)[C@H](O)[C@@H]3O)[C@@H](O)[C@H]2O)C=CC1
- H(+) (MNXM1; mnx:PROTON), H, charge 1, SMILES [H+]
- 3,22-dioxochol-4-en-24-oyl-CoA (MNXM9940; chebi:86014), C45H64N7O19P3S, charge -4, SMILES C[C@H](C(=O)CC(=O)SCCNC(=O)CCNC(=O)[C@H](O)C(C)(C)COP(=O)([O-])OP(=O)([O-])OC[C@H]1O[C@@H](N2C=NC3=C2N=CN=C3N)[C@H](O)[C@@H]1OP(=O)([O-])[O-])[C@H]1CC[C@H]2[C@@H]3CCC4=CC(=O)CC[C@]4(C)[C@H]3CC[C@]12C
- NAD(+) (MNXM8; chebi:57540), C21H26N7O14P2, charge -1, SMILES NC(=O)C1=CC=C[N+]([C@@H]2O[C@H](COP(=O)([O-])OP(=O)([O-])OC[C@H]3O[C@@H](N4C=NC5=C4N=CN=C5N)[C@H](O)[C@@H]3O)[C@@H](O)[C@H]2O)=C1
- 22-hydroxy-3-oxochol-4-en-24-oyl-CoA (MNXM9905; metacycM:CPD-13698), C45H66N7O19P3S, charge -4, SMILES C[C@H](C(O)CC(=O)SCCNC(=O)CCNC(=O)[C@H](O)C(C)(C)COP(=O)([O-])OP(=O)([O-])OC[C@H]1O[C@@H](N2C=NC3=C2N=CN=C3N)[C@H](O)[C@@H]1OP(=O)([O-])[O-])[C@H]1CC[C@H]2[C@@H]3CCC4=CC(=O)CC[C@]4(C)[C@H]3CC[C@]12C

The same reaction in each source database:
- MetaCyc: 22-hydroxy-3-oxochol-4-en-24-oyl-CoA + NAD+ => 3,22-dioxochol-4-en-24-oyl-CoA + NADH + H+
- ModelSEED: NAD + 22-hydroxy-3-oxochol-4-en-24-oyl-CoA = NADH + H+ + 3,22-dioxochol-4-en-24-oyl-CoA

Names: RXN-12709.c; 3-hydroxyacyl-CoA dehydrogenase
EC numbers: 1.1.1; 1.1.1.35 (3-hydroxyacyl-CoA dehydrogenase)
Source identifiers: MetaCyc RXN-12709, ModelSEED rxn23125
MetaNetX MNXR117711
